Events surrounding pore formation
Frontiers of Complex Disease Mechanisms: Membrane Surface Tension May Link Genotype to Phenotype in Glaucoma. Howard R. Petty. Front Cell Dev Biol. 2018;6:32. PMC5897435, F4

Schematic illustration of events surrounding pore formation. ROS promote the formation of lipid radicals (see insert on the upper right hand side). These molecules react with oxygen to form lipid peroxides, which can then react with other lipids to form lipid hydroperoxides and reform another lipid radical. This autocatalytic cycle can form many lipid hydroperoxides for each radical entering the pathway. Downstream products include lysolipids, which are chemotactic factors for monocytes, and OTP, which interact with monocytes. As damaged lipids accumulate, their physical properties lead to mechanical failures of the plasma membrane. Membrane damage activates the NADPH oxidase, which synthesizes ROS thereby creating more damaged lipid species and so on. These membrane pores also allow for the entry of calcium from the extracellular environment to enter the cell, which stimulate calcium-dependent vesicle-mediated endomembrane repair processes. The membrane discontinuity created by membrane pores allows PS to traffic to the external leaflet of the plasma membrane, where it can be recognized by monocytes to initiate apoptotic processes.

Automatic matches of the figure's words to Mus musculus gene names (unchecked): oh, Lpp, Otp, Ps
